Reactions and enzymes of one metabolic pathway
- alkaline phosphatase (EC 3.1.3.1) [Homo sapiens ALPP, ALPI, ALPG, ALPL; Mus musculus Iap, Alpg, Alpl; Saccharomyces cerevisiae S288C PHO8; Escherichia coli K-12 phoA; Bacillus subtilis subsp. subtilis str. 168 phoB, phoA, phoD]; glucose-1-phosphatase (EC 3.1.3.10) [Escherichia coli K-12 agp, yihX]; acid phosphatase (EC 3.1.3.2) [Homo sapiens ACP7, ACP5, ACP1, ACP2, ACP3; Mus musculus Acp7, Acp5, Acp1, Acp2, Acp3; Saccharomyces cerevisiae S288C PHO3, PHO5, PHO11, PHO12, DIA3, LTP1; Escherichia coli K-12 aphA; Arabidopsis thaliana PAP10, PAP11, PAP12, PAP13, PAP15, PAP17, PAP18, PAP19, PAP20, PAP21, PAP22, PAP23]; glycerol-1-phosphatase (EC 3.1.3.21) [Homo sapiens PGP; Mus musculus Pgp; Saccharomyces cerevisiae S288C GPP1, GPP2; Arabidopsis thaliana GPP1, GPP2, SGPP]; sugar-phosphatase (EC 3.1.3.23) [Escherichia coli K-12 hxpA, hxpB, ybiV, yidA, yigL; Bacillus subtilis subsp. subtilis str. 168 araL]; sucrose-phosphate phosphatase (EC 3.1.3.24) [Arabidopsis thaliana SPP1, SPP2, SPP3A, SPP3B]; inositol-phosphate phosphatase (EC 3.1.3.25) [Homo sapiens IMPA1, IMPA2; Mus musculus Impa1, Impa2; Saccharomyces cerevisiae S288C INM1, INM2; Escherichia coli K-12 suhB; Arabidopsis thaliana HISN7, IMPL1, VTC4; Bacillus subtilis subsp. subtilis str. 168 suhB]; 4-phytase (EC 3.1.3.26); N-acylneuraminate-9-phosphatase (EC 3.1.3.29) [Homo sapiens NANP; Mus musculus Nanp]; phosphatidate phosphatase (EC 3.1.3.4) [Homo sapiens LPIN1, LPIN2, LPIN3, PLPP1, PLPP2, PLPP3, PLPP4, PLPP5; Mus musculus Lpin1, Lpin2, Lpin3, Plpp1, Plpp2, Plpp3, Plpp4, Plpp5; Saccharomyces cerevisiae S288C APP1, DPP1, LPP1, PAH1; Escherichia coli K-12 pgpB; Arabidopsis thaliana PAH1, PAH2]; 5'-nucleotidase (EC 3.1.3.5) [Homo sapiens NT5C1A, NT5C1B, NT5C3A, NT5C3B, NT5C2, NT5E, ACP3; Mus musculus Nt5c1a, Nt5c1b, Nt5c3a, Nt5c3b, Nt5c2, Nt5e, Acp3; Saccharomyces cerevisiae S288C SMN1; Escherichia coli K-12 nagD, surE, ushA, yjjG, yrfG; Bacillus subtilis subsp. subtilis str. 168 yfkN, suhB, yutF]; sugar-terminal-phosphatase (EC 3.1.3.58); 3-phytase (EC 3.1.3.8) [Bacillus subtilis subsp. subtilis str. 168 phy]; glycerophosphocholine cholinephosphodiesterase (EC 3.1.4.38) [Homo sapiens ENPP6; Mus musculus Enpp6]: glycerol 1-phosphate + H2O = glycerol + phosphate
   note: natural substrates
   ids: KEGG R00841,R07298,R08658; MetaCyc GLYCEROL-1-PHOSPHATASE-RXN,RXN-14964,RXN-14965; SABIO-RK 1182,12405,8749; BRENDA BR10680,BS398915,BS447378
- phosphatidate phosphatase (EC 3.1.3.4) [Homo sapiens LPIN1, LPIN2, LPIN3, PLPP1, PLPP2, PLPP3, PLPP4, PLPP5; Mus musculus Lpin1, Lpin2, Lpin3, Plpp1, Plpp2, Plpp3, Plpp4, Plpp5; Saccharomyces cerevisiae S288C APP1, DPP1, LPP1, PAH1; Escherichia coli K-12 pgpB; Arabidopsis thaliana PAH1, PAH2]; phospholipase C (EC 3.1.4.3) [Homo sapiens SMPD1, PHOSPHO1, SGMS1, SGMS2; Mus musculus Smpd1, Phospho1, Sgms1, Sgms2; Arabidopsis thaliana NPC4, NPC5]: a 1,2-diacylglycerol 3-phosphate + H2O = a 1,2-diacyl-sn-glycerol + phosphate
   note: following after R09644 (ec 3.1.3.81); natural substrates, generic
   ids: KEGG R02239; MetaCyc PHOSPHATIDATE-PHOSPHATASE-RXN; BRENDA BR15942,BS446013
-  (EC 1.1.1); alcohol dehydrogenase (EC 1.1.1.1) [Homo sapiens ADH1A, ADH1B, ADH1C, ADH6, ADH7, ADH5; Mus musculus Adh1, Adh7, Adh5; Saccharomyces cerevisiae S288C ADH1, ADH2, ADH3, ADH4, ADH5, SFA1; Escherichia coli K-12 yiaY, adhE, adhP, eutG, frmA; Arabidopsis thaliana ADH1, At1g22430, At1g22440, At1g32780, At1g64710, At4g22110, At5g24760, At5g42250, ADH2]; L-xylulose reductase (EC 1.1.1.10) [Homo sapiens DCXR; Mus musculus Dcxr]; 20alpha-hydroxysteroid dehydrogenase (EC 1.1.1.149) [Homo sapiens AKR1C1; Mus musculus Akr1c18]; glycerol 2-dehydrogenase (NADP+) (EC 1.1.1.156) [Saccharomyces cerevisiae S288C GCY1]; carbonyl reductase (NADPH) (EC 1.1.1.184) [Homo sapiens CBR1, CBR3, DHRS4; Mus musculus Cbr1, Cbr2, Cbr3, Dhrs4]; prostaglandin-F synthase (EC 1.1.1.188) [Homo sapiens AKR1C3]; glucuronate reductase (EC 1.1.1.19) [Homo sapiens AKR1A1; Mus musculus Akr1a1]; alcohol dehydrogenase (NADP+) (EC 1.1.1.2) [Homo sapiens AKR1A1, AKR7A3; Mus musculus Akr1a1; Saccharomyces cerevisiae S288C ADH6, ADH7, YPR1; Escherichia coli K-12 ahr, dkgA, dkgB, gpr, yahK, yeaE, yqhD]; aldose reductase (EC 1.1.1.21) [Homo sapiens AKR1B1; Mus musculus Akr1b7, Akr1b8, Akr1b1; Saccharomyces cerevisiae S288C GRE3]; 3-methylbutanal reductase (EC 1.1.1.265) [Saccharomyces cerevisiae S288C GRE2]; 2,5-didehydrogluconate reductase (2-dehydro-D-gluconate-forming) (EC 1.1.1.274); methylglyoxal reductase (NADPH) (EC 1.1.1.283) [Saccharomyces cerevisiae S288C GRE2; Bacillus subtilis subsp. subtilis str. 168 yvgN]; D-xylose reductase [NAD(P)H] (EC 1.1.1.307); D-galacturonate reductase (EC 1.1.1.365); D/L-glyceraldehyde reductase (EC 1.1.1.372) [Homo sapiens AKR1A1, AKR1B1; Mus musculus Akr1a1, Akr1b1]; D-xylose reductase (NADPH) (EC 1.1.1.431) [Saccharomyces cerevisiae S288C GRE3]; glycerol dehydrogenase (EC 1.1.1.6) [Escherichia coli K-12 gldA]; alcohol dehydrogenase [NAD(P)+] (EC 1.1.1.71) [Homo sapiens CBR1; Mus musculus Cbr1]; glycerol dehydrogenase (NADP+) (EC 1.1.1.72); trans-1,2-dihydrobenzene-1,2-diol dehydrogenase (EC 1.3.1.20) [Homo sapiens AKR1C1, AKR1C2, DHDH; Mus musculus Dhdh]: alditol + NADP+ = aldose + NADPH + H+
   note: NAD+ (see R01036); general reaction (see R01041, R01095, R01431, R01759 and R01787)   NAD+ (see R02819); natural substrates
   ids: KEGG R01041,R02820; MetaCyc ALDEHYDE-REDUCTASE-RXN,GLYCEROL-DEHYDROGENASE-NADP+-RXN,RXN-11382,RXN-11709; SABIO-RK 10025,222,395,6749; BRENDA BR29253,BR29334,BR51021,BS165086,BS397078_WOP
- 1,3-propanediol dehydrogenase (EC 1.1.1.202); glycerol dehydrogenase (EC 1.1.1.6) [Escherichia coli K-12 gldA]: propane-1,3-diol + NAD+ = 3-hydroxypropanal + NADH + H+
   note: natural substrates
   ids: KEGG R03119; MetaCyc 13-PROPANEDIOL-DEHYDROGENASE-RXN; SABIO-RK 2955; BRENDA BR36709
- phospholipid:diacylglycerol acyltransferase (EC 2.3.1.158) [Saccharomyces cerevisiae S288C LRO1; Arabidopsis thaliana PDAT1, PDAT2]: phospholipid + 1,2-diacyl-sn-glycerol = lysophospholipid + triacylglycerol
   note: natural substrates, generic
   ids: KEGG R05333; MetaCyc 2.3.1.158-RXN; BRENDA BR36936
- UDP-sulfoquinovose synthase (EC 3.13.1.1) [Arabidopsis thaliana SQD1]: UDP-alpha-D-sulfoquinovopyranose + H2O = UDP-alpha-D-glucose + sulfite
   note: Requires NAD+, multi-step reaction; natural substrates, multi-step reaction
   ids: KEGG R05775; MetaCyc RXN-1223; BRENDA BR36952
- galactolipid O-acyltransferase (EC 2.3.1.134): 2 mono-beta-D-galactosyldiacylglycerol = acylmono-beta-D-galactosyldiacylglycerol + mono-beta-D-galactosylacylglycerol
   note: natural substrates, generic
   ids: KEGG R04474; MetaCyc GALACTOLIPID-O-ACYLTRANSFERASE-RXN; BRENDA BR43995
- galactosylacylglycerol O-acyltransferase (EC 2.3.1.141): an acyl-[acyl-carrier protein] + a 2-acyl-3-O-(beta-D-galactosyl)-sn-glycerol = an [acyl-carrier protein] + a 1,2-diacyl-3-O-(beta-D-galactosyl)-sn-glycerol
   note: natural substrates, generic, protein
   ids: KEGG R04473; MetaCyc 2.3.1.141-RXN; BRENDA BR44002
- glycerol-3-phosphate 1-O-acyltransferase (EC 2.3.1.15) [Homo sapiens GPAM, GPAT2, GPAT3, GPAT4; Mus musculus Gpam, Gpat2, Gpat3, Gpat4; Saccharomyces cerevisiae S288C SCT1, GPT2; Escherichia coli K-12 plsB, plsY; Arabidopsis thaliana GPAT1, GPAT2, GPAT3, GPAT5, GPAT7, GPAT8, GPAT9, ATS1]: an acyl-CoA + sn-glycerol 3-phosphate = CoA + a 1-acyl-sn-glycerol 3-phosphate
   note: natural substrates, generic
   ids: KEGG R00851; MetaCyc RXN-1381; BRENDA BR44007
- diacylglycerol O-acyltransferase (EC 2.3.1.20) [Homo sapiens AWAT2, DGAT1, DGAT2, TMEM68, MOGAT2, MOGAT3; Mus musculus Awat2, Dgat1, Dgat2, Tmem68, Mogat2; Saccharomyces cerevisiae S288C DGA1; Arabidopsis thaliana DGAT1, DGAT2, DGAT3, WSD10, WSD11, WSD1, WSD2, WSD3, WSD4, WSD5, WSD6, WSD7]; 2-acylglycerol O-acyltransferase (EC 2.3.1.22) [Homo sapiens TMEM68, LPGAT1, MOGAT1, MOGAT2, MOGAT3; Mus musculus Tmem68, Lpgat1, Mogat1, Mogat2; Saccharomyces cerevisiae S288C DGA1]: acyl-CoA + 1,2-diacyl-sn-glycerol = CoA + triacylglycerol
   note: natural substrates
   ids: KEGG R02251; MetaCyc DIACYLGLYCEROL-O-ACYLTRANSFERASE-RXN; SABIO-RK 2221; BRENDA BR44019
- 1-acylglycerol-3-phosphate O-acyltransferase (EC 2.3.1.51) [Homo sapiens ABHD5, GPAT2, GPAT3, LCLAT1, MBOAT2, LPCAT1, LPCAT2, AGPAT1, AGPAT2, AGPAT3, AGPAT4, AGPAT5; Mus musculus Abhd5, Gpat2, Gpat3, Lclat1, Lpcat1, Lpcat2, Agpat1, Agpat2, Agpat3, Agpat4, Agpat5, Pnpla3; Saccharomyces cerevisiae S288C ALE1, ICT1, LOA1, SLC1; Escherichia coli K-12 plsC, yihG; Arabidopsis thaliana At4g24160, LPAT1, LPAT2, LPAT3, LPAT4, LPAT5, LPEAT1]: acyl-CoA + 1-acyl-sn-glycerol 3-phosphate = CoA + 1,2-diacyl-sn-glycerol 3-phosphate
   note: natural substrates, generic
   ids: KEGG R02241; MetaCyc RXN-1623; BRENDA BR44053
- 2-acylglycerol O-acyltransferase (EC 2.3.1.22) [Homo sapiens TMEM68, LPGAT1, MOGAT1, MOGAT2, MOGAT3; Mus musculus Tmem68, Lpgat1, Mogat1, Mogat2; Saccharomyces cerevisiae S288C DGA1]: monoacylglycerol + acyl-CoA = diacylglycerol + CoA
   note: natural substrates, generic
   ids: KEGG R03755; BRENDA BS407275
- diglucosyl diacylglycerol synthase (1,2-linking) (EC 2.4.1.208): UDP-alpha-D-glucose + 1,2-diacyl-3-O-(alpha-D-glucopyranosyl)-sn-glycerol = 1,2-diacyl-3-O-[alpha-D-glucopyranosyl-(1->2)-O-alpha-D-glucopyranosyl]-sn-glycerol + UDP
   note: natural substrates, generic
   ids: KEGG R05164; MetaCyc 2.4.1.208-RXN; BRENDA BR44193
- monogalactosyldiacylglycerol synthase (EC 2.4.1.46) [Arabidopsis thaliana MGD1, MGD2, MGD3]: UDP-alpha-D-galactose + a 1,2-diacyl-sn-glycerol = UDP + a 1,2-diacyl-3-O-(beta-D-galactosyl)-sn-glycerol
   note: natural substrates
   ids: KEGG R02691; MetaCyc 2.4.1.46-RXN; SABIO-RK 8947; BRENDA BR44226,BS322802
- digalactosyldiacylglycerol synthase (EC 2.4.1.241) [Arabidopsis thaliana DGD1, DGD2]: UDP-alpha-D-galactose + 1,2-diacyl-3-O-(beta-D-galactosyl)-sn-glycerol = UDP + 1,2-diacyl-3-O-[alpha-D-galactosyl-(1->6)-beta-D-galactosyl]-sn-glycerol
   note: natural substrates, generic
   ids: KEGG R04469; MetaCyc RXN-1225; BRENDA BR48624
- galactosyldiacylglycerol alpha-2,3-sialyltransferase (EC 2.4.3.5): CMP-N-acetyl-beta-neuraminate + 1,2-diacyl-3-beta-D-galactosyl-sn-glycerol = CMP + 1,2-diacyl-3-[3-(N-acetyl-alpha-D-neuraminyl)-beta-D-galactosyl]-sn-glycerol
   note: natural substrates, generic
   ids: KEGG R03468; MetaCyc 2.4.99.5-RXN; BRENDA BR44278
- phosphoenolpyruvate-glycerone phosphotransferase (EC 2.7.1.121) [Escherichia coli K-12 dhaK, dhaL, dhaM]: phosphoenolpyruvate + glycerone = pyruvate + glycerone phosphate
   note: natural substrates
   ids: KEGG R01012; MetaCyc 2.7.1.121-RXN; SABIO-RK 1304; BRENDA BR47735
- UDP-N-acetylglucosamine diphosphorylase (EC 2.7.7.23) [Homo sapiens UAP1; Mus musculus Uap1; Saccharomyces cerevisiae S288C QRI1; Escherichia coli K-12 glmU; Arabidopsis thaliana GLCNAC1PUT1, GLCNAC1PUT2; Bacillus subtilis subsp. subtilis str. 168 glmU]; glucose-1-phosphate thymidylyltransferase (EC 2.7.7.24) [Escherichia coli K-12 rfbA, rffH; Bacillus subtilis subsp. subtilis str. 168 rmlA]; nucleoside-triphosphate-aldose-1-phosphate nucleotidyltransferase (EC 2.7.7.28); glucose-1-phosphate cytidylyltransferase (EC 2.7.7.33) [Bacillus subtilis subsp. subtilis str. 168 yfnH]; glucuronate-1-phosphate uridylyltransferase (EC 2.7.7.44); UTP-monosaccharide-1-phosphate uridylyltransferase (EC 2.7.7.64) [Arabidopsis thaliana USP]; UDP-N-acetylgalactosamine diphosphorylase (EC 2.7.7.83) [Homo sapiens UAP1; Mus musculus Uap1; Arabidopsis thaliana GLCNAC1PUT1, GLCNAC1PUT2]; UTP-glucose-1-phosphate uridylyltransferase (EC 2.7.7.9) [Homo sapiens UGP2; Mus musculus Ugp2; Saccharomyces cerevisiae S288C UGP1, YHL012W; Escherichia coli K-12 galF, galU; Arabidopsis thaliana GLCNAC1PUT2, UGP1, UGP2, UGP3; Bacillus subtilis subsp. subtilis str. 168 gtaB, yngB, ytdA]: UTP + alpha-D-glucose 1-phosphate = diphosphate + UDP-glucose
   note: UDP-sugar pyrophosphorylase; natural substrates
   ids: KEGG R00289,R08845; MetaCyc GLUC1PURIDYLTRANS-RXN; SABIO-RK 68,8973; BRENDA BR47905,BR48768,BS383404
- diglucosyl diacylglycerol synthase (1,6-linking) (EC 2.4.1.315) [Bacillus subtilis subsp. subtilis str. 168 ugtP]: UDP-alpha-D-glucose + 1,2-diacyl-3-O-(beta-D-glucopyranosyl)-sn-glycerol = 1,2-diacyl-3-O-[beta-D-glucopyranosyl-(1->6)-O-beta-D-glucopyranosyl]-sn-glycerol + UDP
   note: natural substrates, generic
   ids: KEGG R04377; MetaCyc RXN-15117; BRENDA BR50947
- acylglycerol lipase (EC 3.1.1.23) [Homo sapiens ABHD12, ABHD2, ABHD6, ABHD16A, LIPE, MGLL; Mus musculus Abhd12, Abhd2, Abhd6, Abhd16a, Lipe, Mgll; Saccharomyces cerevisiae S288C MGL2, YJU3]; triacylglycerol lipase (EC 3.1.1.3) [Homo sapiens CEL, DDHD2, DAGLB, LIPC, LIPF, LIPG, LIPN, PNLIP, PNLIPRP2, PNLIPRP3, PLB1, PNPLA2; Mus musculus Cel, Ddhd2, Daglb, Lipc, Lipf, Lipg, Lipn, Pnlip, Pnliprp2, Plb1, Pnpla2, Pnpla3; Saccharomyces cerevisiae S288C ATG15, AYR1, LDH1, LIH1, TGL2, TGL3, TGL4, TGL5, YPR147C; Arabidopsis thaliana LIP1, LIP2, SDP1L, SDP1; Bacillus subtilis subsp. subtilis str. 168 estA, estB]; fatty-acyl-ethyl-ester synthase (EC 3.1.1.67) [Mus musculus Ces1d]; hormone-sensitive lipase (EC 3.1.1.79) [Homo sapiens AADAC, ABHD2, LIPE; Mus musculus Aadac, Abhd2, Lipe]: CnHmCO-C3O3H7 + H2O = CnHmCO2H + glycerol
   note: see R01352 (2-acyl type reaction); natural substrates
   ids: KEGG R01351,R07293; MetaCyc 3.1.1.23-RXN,RXN-19280; BRENDA BR11710,BR48143,BS360684
- aldose reductase (EC 1.1.1.21) [Homo sapiens AKR1B1; Mus musculus Akr1b7, Akr1b8, Akr1b1; Saccharomyces cerevisiae S288C GRE3]; glycerol dehydrogenase (EC 1.1.1.6) [Escherichia coli K-12 gldA]; glycerol dehydrogenase (NADP+) (EC 1.1.1.72): D-glyceraldehyde + NADH = glycerol + NAD+
   note: NADP+ (see R01041); natural substrates
   ids: KEGG R01036; BRENDA BS187769_WOP
- aldehyde dehydrogenase (NAD+) (EC 1.2.1.3) [Homo sapiens ALDH1A1, ALDH1B1, ALDH3A2, ALDH3B2, ALDH7A1, ALDH9A1, ALDH2; Mus musculus Aldh1a1, Aldh1a7, Aldh1b1, Aldh3a2, Aldh3b2, Aldh3b3, Aldh7a1, Aldh9a1, Aldh2; Saccharomyces cerevisiae S288C ALD2, ALD3, HFD1; Arabidopsis thaliana ALDH22A1, ALDH2B4, ALDH2B7, ALDH2C4, ALDH3F1, ALDH3H1, ALDH3I1, ALDH7B4; Bacillus subtilis subsp. subtilis str. 168 ywdH, aldX, dhaS, aldY]; aldehyde dehydrogenase [NAD(P)+] (EC 1.2.1.5) [Homo sapiens ALDH3A1, ALDH3B1; Mus musculus Aldh3a1, Aldh3b1; Saccharomyces cerevisiae S288C ALD4]; D-glyceraldehyde dehydrogenase (NADP+) (EC 1.2.1.89): D-glyceraldehyde + NAD+ + H2O = D-glycerate + NADH + H+
   note: natural substrates
   ids: KEGG R01752; SABIO-RK 1853; BRENDA BS423256
- galactolipase (EC 3.1.1.26) [Homo sapiens PNLIPRP2; Mus musculus Pnliprp2; Arabidopsis thaliana DGL, PLIP1, PLIP2, PLIP3]: monogalactosyldiacylglycerol + H2O = galactosylglycerol + fatty acid
   note: two-step reaction; natural substrates, generic
   ids: KEGG R04471; BRENDA BS73194
- no enzyme assigned;  (EC 2.4.1.M2): UDP-6-sulfoquinovose + 1,2-Diacyl-sn-glycerol <=> Sulfoquinovosyldiacylglycerol + UDP
   note: natural substrates, generic
   ids: KEGG R06867; MetaCyc RXN-1224
- 2-acylglycerol O-acyltransferase (EC 2.3.1.22) [Homo sapiens TMEM68, LPGAT1, MOGAT1, MOGAT2, MOGAT3; Mus musculus Tmem68, Lpgat1, Mogat1, Mogat2; Saccharomyces cerevisiae S288C DGA1]: 2,3-Dehydroacyl-CoA + 1-Acylglycerol <=> CoA + 1,2-Diacyl-sn-glycerol
   note: see R03838 (2-acyl type reaction); natural substrates, generic
   ids: KEGG R03756
- alpha-galactosidase (EC 3.2.1.22) [Homo sapiens GLA, MYORG; Mus musculus Gla, Myorg; Escherichia coli K-12 melA; Arabidopsis thaliana AGAL1, AGAL2, AGAL3; Bacillus subtilis subsp. subtilis str. 168 melA]: Digalactosyl-diacylglycerol + H2O <=> 1,2-Diacyl-3-beta-D-galactosyl-sn-glycerol + D-Galactose
   note: natural substrates, generic
   ids: KEGG R04470
- phosphatidylglycerol-membrane-oligosaccharide glycerophosphotransferase (EC 2.7.8.20) [Escherichia coli K-12 mdoB]: Phosphatidylglycerol + Diglucosyldiacylglycerol <=> 1,2-Diacyl-sn-glycerol + Glycerophosphoglycoglycerolipid
   note: natural substrates, generic
   ids: KEGG R05081
-  (EC 1.1.1); alcohol dehydrogenase (EC 1.1.1.1) [Homo sapiens ADH1A, ADH1B, ADH1C, ADH6, ADH7, ADH5; Mus musculus Adh1, Adh7, Adh5; Saccharomyces cerevisiae S288C ADH1, ADH2, ADH3, ADH4, ADH5, SFA1; Escherichia coli K-12 yiaY, adhE, adhP, eutG, frmA; Arabidopsis thaliana ADH1, At1g22430, At1g22440, At1g32780, At1g64710, At4g22110, At5g24760, At5g42250, ADH2]; L-xylulose reductase (EC 1.1.1.10) [Homo sapiens DCXR; Mus musculus Dcxr]; D-pinitol dehydrogenase (EC 1.1.1.142); glycerol 2-dehydrogenase (NADP+) (EC 1.1.1.156) [Saccharomyces cerevisiae S288C GCY1]; carbonyl reductase (NADPH) (EC 1.1.1.184) [Homo sapiens CBR1, CBR3, DHRS4; Mus musculus Cbr1, Cbr2, Cbr3, Dhrs4]; alcohol dehydrogenase (NADP+) (EC 1.1.1.2) [Homo sapiens AKR1A1, AKR7A3; Mus musculus Akr1a1; Saccharomyces cerevisiae S288C ADH6, ADH7, YPR1; Escherichia coli K-12 ahr, dkgA, dkgB, gpr, yahK, yeaE, yqhD]; aldose reductase (EC 1.1.1.21) [Homo sapiens AKR1B1; Mus musculus Akr1b7, Akr1b8, Akr1b1; Saccharomyces cerevisiae S288C GRE3]; 2,5-didehydrogluconate reductase (2-dehydro-D-gluconate-forming) (EC 1.1.1.274); methylglyoxal reductase (NADPH) (EC 1.1.1.283) [Saccharomyces cerevisiae S288C GRE2; Bacillus subtilis subsp. subtilis str. 168 yvgN]; glycerol dehydrogenase (EC 1.1.1.6) [Escherichia coli K-12 gldA]; glycerol dehydrogenase (NADP+) (EC 1.1.1.72); trans-1,2-dihydrobenzene-1,2-diol dehydrogenase (EC 1.3.1.20) [Homo sapiens AKR1C1, AKR1C2, DHDH; Mus musculus Dhdh]: glycerol + NADP+ = glycerone + NADPH + H+
   note: natural substrates
   ids: KEGG R01039; MetaCyc GLYCEROL-2-DEHYDROGENASE-NADP+-RXN,RXN-11708; SABIO-RK 1324; BRENDA BR29221
- propanediol dehydratase (EC 4.2.1.28); glycerol dehydratase (EC 4.2.1.30): glycerol = 3-hydroxypropanal + H2O
   note: natural substrates
   ids: KEGG R01047; MetaCyc GLYCEROL-DEHYDRATASE-RXN; BRENDA BR3393
-  (EC 1.1.1); alcohol dehydrogenase (EC 1.1.1.1) [Homo sapiens ADH1A, ADH1B, ADH1C, ADH6, ADH7, ADH5; Mus musculus Adh1, Adh7, Adh5; Saccharomyces cerevisiae S288C ADH1, ADH2, ADH3, ADH4, ADH5, SFA1; Escherichia coli K-12 yiaY, adhE, adhP, eutG, frmA; Arabidopsis thaliana ADH1, At1g22430, At1g22440, At1g32780, At1g64710, At4g22110, At5g24760, At5g42250, ADH2]; D-arabinitol 4-dehydrogenase (EC 1.1.1.11); L-iditol 2-dehydrogenase (EC 1.1.1.14) [Homo sapiens SORD; Mus musculus Sord; Bacillus subtilis subsp. subtilis str. 168 gutB]; glycerol 2-dehydrogenase (NADP+) (EC 1.1.1.156) [Saccharomyces cerevisiae S288C GCY1]; 1,3-propanediol dehydrogenase (EC 1.1.1.202); aldose reductase (EC 1.1.1.21) [Homo sapiens AKR1B1; Mus musculus Akr1b7, Akr1b8, Akr1b1; Saccharomyces cerevisiae S288C GRE3]; D-arabinitol dehydrogenase (NADP+) (EC 1.1.1.287); glycerol dehydrogenase (EC 1.1.1.6) [Escherichia coli K-12 gldA]; D-xylulose reductase (EC 1.1.1.9) [Homo sapiens SORD; Mus musculus Sord; Saccharomyces cerevisiae S288C SOR1, SOR2, XYL2; Arabidopsis thaliana SDH; Bacillus subtilis subsp. subtilis str. 168 gutB]; glycerol dehydrogenase (acceptor) (EC 1.1.99.22): glycerol + NAD+ = glycerone + NADH + H+
   note: natural substrates
   ids: KEGG R01034; MetaCyc GLYCDEH-RXN,RXN-11708_WOP; SABIO-RK 1322; BRENDA BR47364
- glycerol kinase (EC 2.7.1.30) [Homo sapiens GK2, GK3, GK5, GK; Mus musculus Gk2, Gk5, Gk; Saccharomyces cerevisiae S288C GUT1; Escherichia coli K-12 glpK; Arabidopsis thaliana GLPK; Bacillus subtilis subsp. subtilis str. 168 glpK]; acetate kinase (EC 2.7.2.1) [Escherichia coli K-12 ackA, eutP, eutQ; Bacillus subtilis subsp. subtilis str. 168 ackA]: ATP + glycerol = ADP + sn-glycerol 3-phosphate
   note: natural substrates
   ids: KEGG R00847; MetaCyc GLYCEROL-KIN-RXN; SABIO-RK 99; BRENDA BR47770
- lipoprotein lipase (EC 3.1.1.34) [Homo sapiens LPL; Mus musculus Lpl]: Glycerol + Fatty acid <=> Triacylglycerol
   note: natural substrates, generic
   ids: KEGG R01350
- triacylglycerol lipase (EC 3.1.1.3) [Homo sapiens CEL, DDHD2, DAGLB, LIPC, LIPF, LIPG, LIPN, PNLIP, PNLIPRP2, PNLIPRP3, PLB1, PNPLA2; Mus musculus Cel, Ddhd2, Daglb, Lipc, Lipf, Lipg, Lipn, Pnlip, Pnliprp2, Plb1, Pnpla2, Pnpla3; Saccharomyces cerevisiae S288C ATG15, AYR1, LDH1, LIH1, TGL2, TGL3, TGL4, TGL5, YPR147C; Arabidopsis thaliana LIP1, LIP2, SDP1L, SDP1; Bacillus subtilis subsp. subtilis str. 168 estA, estB]: Triacylglycerol + H2O <=> 1,2-Diacyl-sn-glycerol + Fatty acid
   note: natural substrates, generic
   ids: KEGG R02250
-  (EC 3.1.1);  (EC 3.1.1.); triacylglycerol lipase (EC 3.1.1.3) [Homo sapiens CEL, DDHD2, DAGLB, LIPC, LIPF, LIPG, LIPN, PNLIP, PNLIPRP2, PNLIPRP3, PLB1, PNPLA2; Mus musculus Cel, Ddhd2, Daglb, Lipc, Lipf, Lipg, Lipn, Pnlip, Pnliprp2, Plb1, Pnpla2, Pnpla3; Saccharomyces cerevisiae S288C ATG15, AYR1, LDH1, LIH1, TGL2, TGL3, TGL4, TGL5, YPR147C; Arabidopsis thaliana LIP1, LIP2, SDP1L, SDP1; Bacillus subtilis subsp. subtilis str. 168 estA, estB]; hormone-sensitive lipase (EC 3.1.1.79) [Homo sapiens AADAC, ABHD2, LIPE; Mus musculus Aadac, Abhd2, Lipe]: diacylglycerol + H2O = fatty acid + acylglycerol
   note: see R02688 (2-acyl type reaction); natural substrates
   ids: KEGG R02687; MetaCyc 3.1.1.--RXN,RXN-12434,RXN-19279; BRENDA BS364161
- diglucosyl diacylglycerol synthase (1,6-linking) (EC 2.4.1.315) [Bacillus subtilis subsp. subtilis str. 168 ugtP]; monoglucosyldiacylglycerol synthase (EC 2.4.1.336); 1,2-diacylglycerol 3-alpha-glucosyltransferase (EC 2.4.1.337): UDP-glucose + 1,2-diacyl-sn-glycerol = UDP + 3-D-glucosyl-1,2-diacyl-sn-glycerol
   note: natural substrates, generic
   ids: KEGG R02689; MetaCyc 2.4.1.157-RXN,RXN-16648; BRENDA BR47650,BR51523
- glycerate 2-kinase (EC 2.7.1.165) [Escherichia coli K-12 garK]; glycerate 3-kinase (EC 2.7.1.31) [Homo sapiens GLYCTK; Mus musculus Glyctk; Escherichia coli K-12 glxK; Arabidopsis thaliana GLYK; Bacillus subtilis subsp. subtilis str. 168 glxK]: ATP + D-glycerate = ADP + 3-phospho-D-glycerate
   note: natural substrates
   ids: KEGG R01514; MetaCyc GLY3KIN-RXN; SABIO-RK 428; BRENDA BR47771,BS370516,BS396474
- glycerate 2-kinase (EC 2.7.1.165) [Escherichia coli K-12 garK]: ATP + D-glycerate = ADP + 2-phospho-D-glycerate
   note: natural substrates
   ids: KEGG R08572; MetaCyc GKI-RXN; SABIO-RK 11393; BRENDA BR48991
- diacylglycerol kinase (ATP) (EC 2.7.1.107) [Homo sapiens AGK, DGKA, DGKB, DGKD, DGKE, DGKG, DGKH, DGKI, DGKK, DGKQ, DGKZ; Mus musculus Agk, Dgka, Dgkb, Dgkd, Dgke, Dgkg, Dgkh, Dgki, Dgkq, Dgkz; Escherichia coli K-12 dgkA; Arabidopsis thaliana DGK1, DGK2, DGK3, DGK4, DGK5, DGK6, DGK7; Bacillus subtilis subsp. subtilis str. 168 dagK]; ceramide kinase (EC 2.7.1.138) [Homo sapiens AGK, CERK; Mus musculus Agk, Cerk; Arabidopsis thaliana CERK]; acylglycerol kinase (EC 2.7.1.94) [Homo sapiens AGK; Mus musculus Agk]: ATP + 1,2-diacyl-sn-glycerol = ADP + 1,2-diacyl-sn-glycerol 3-phosphate
   note: natural substrates
   ids: KEGG R02240; MetaCyc DIACYLGLYKIN-RXN; SABIO-RK 2211; BRENDA BR47721
- galactolipid galactosyltransferase (EC 2.4.1.184) [Arabidopsis thaliana SFR2]: 2 1,2-Diacyl-3-beta-D-galactosyl-sn-glycerol <=> 1,2-Diacyl-3-O-[beta-D-galactosyl-(1->6)-beta-D-galactosyl]-sn-glycerol + 1,2-Diacyl-sn-glycerol
   note: natural substrates, generic
   ids: KEGG R04472
- triokinase (EC 2.7.1.28) [Homo sapiens TKFC; Mus musculus Tkfc; Saccharomyces cerevisiae S288C DAK1, DAK2]; glycerone kinase (EC 2.7.1.29) [Homo sapiens TKFC; Mus musculus Tkfc; Saccharomyces cerevisiae S288C DAK1, DAK2]; glycerol kinase (EC 2.7.1.30) [Homo sapiens GK2, GK3, GK5, GK; Mus musculus Gk2, Gk5, Gk; Saccharomyces cerevisiae S288C GUT1; Escherichia coli K-12 glpK; Arabidopsis thaliana GLPK; Bacillus subtilis subsp. subtilis str. 168 glpK]: ATP + glycerone = ADP + glycerone phosphate
   note: natural substrates
   ids: KEGG R01011; MetaCyc GLYCERONE-KINASE-RXN; SABIO-RK 1303; BRENDA BR47768
- acylglycerol kinase (EC 2.7.1.94) [Homo sapiens AGK; Mus musculus Agk]: ATP + acylglycerol = ADP + acyl-sn-glycerol 3-phosphate
   note: see R02758 (2-acyl type reaction); general reaction (see R02757 and R02758); natural substrates
   ids: KEGG R02757,R03754; MetaCyc ACYLGLYCEROL-KINASE-RXN; BRENDA BR47818
Gene names in square brackets are Swiss-Prot proteins with that EC number.

Pathway: Glycerolipid metabolism (KEGG pathway; reactions matched in BKMS-react)